Pathway figure: Intracellular signaling pathways that mediate early and late biphasic changes in paracellular claudin-5 expression
Paper: Biphasic Modulation of Paracellular Claudin-5 Expression in Mouse Brain Endothelial Cells Is Mediated through the Phosphoinositide-3-Kinase/AKT Pathway. Ryan B. Camire, et al. J Pharmacol Exp Ther. 2014 Dec;351(3):654-662. PMC4244583, F6

Caption: Schematic representation of intracellular signaling pathways that mediate early and late biphasic changes in paracellular claudin-5 expression. This study suggests that the early reversible and late loss of paracellular claudin-5 expression in bEnd.3 endothelial cells is mediated through two different intracellular pathways. Pathway I is PI3K/AKT-dependent. Pharmacologic inhibition of PI3K with LY294002 (25 μM) or PI-828 (10 μM) attenuated AKT (Thr308) phosphorylation and prevented early reversible loss of paracellular claudin-5 expression. The early reversible change in paracellular claudin-5 morphology was also prevented by AKT inhibitors 10-DEBC (10 μM) or AKT1 (25 μM). Pathway II is PI3K-dependent/AKT-independent. Pharmacologic inhibition of PI3K with LY294002 (25 μM) or PI-828 (10 μM) also prevented late loss of paracellular claudin-5 expression. However, this pathway is independent of AKT activation because AKT inhibitors 10-DEBC (10 μM) and AKT1 (25 μM) did not prevent the loss of paracellular claudin-5 expression seen at 1, 2, and 3 days.
